Brain Steroidogenesis Mediates Ethanol Modulation of GABAA Receptor Activity in Rat Hippocampus
Brain Steroidogenesis Mediates Ethanol Modulation of GABAA Receptor Activity in Rat Hippocampus. Enrico Sanna, et al. J Neurosci. 2004 Jul 21;24(29):6521-6530. PMC6729881, F1

A, Pathway in glial cells of the hippocampus for the biosynthesis of the neurosteroid 3α,5α-THP (3α-hydroxy-5α-pregnan-20-one or allopregnanolone) from cholesterol. Translocation of cholesterol on the inner part of mitochondria, the first rate-limiting step in neurosteroid synthesis, is performed by several proteins, among others, the PBR, which in our experimental protocol was activated by the selective agonist CB34 (). Finasteride, also used in our experiments, inhibits the enzyme 5α-reductase, thus blocking the conversion of progesterone to 5α-DHP and the formation of 3α,5α-THP. P450scc, Mitochondrial cholesterol side-chain cleavage enzyme; 3β-HSD, 3β-hydroxysteroid dehydrogenase; 5α-DHP, 5α-dihydroprogesterone; 3α-HSD, 3α-hydroxysteroid dehydrogenase; SER, smooth endoplasmic reticulum. B, Chemical structure of finasteride and CB34.

Candidate Homo sapiens genes, from OCR of the figure and alias matching: TSPO, CYP11A1, AKR1C4
